# RPL23 (ribosomal protein L23)

Organism: Homo sapiens
Source: CollecTRI2
Regulator class: candidate transcription cofactor
Content: signed links from curated resources and from text mining of abstracts (ExTRI2); counts in brackets are statements of an increase or a decrease

Activated targets (5):
- BCL2 (BCL2 apoptosis regulator): ExTRI2; PMID 15149863
- GSTK1 (glutathione S-transferase kappa 1): ExTRI2; PMID 15149863
- TP53 (tumor protein p53): ExTRI2 (9 up, 4 down); PMID 15314174, 29991511, 31545368, 20020415, 27402081, 22588717, 31144295, 26044651 and 2 more
- BAX (BCL2 associated X, apoptosis regulator): ExTRI2; PMID 15149863
- MMP9 (matrix metallopeptidase 9): ExTRI2 (2 up, 0 down); PMID 34926291

Repressed targets (4):
- CDKN1A (cyclin dependent kinase inhibitor 1A): ExTRI2 (0 up, 2 down); PMID 28539603
- CDKN2B (cyclin dependent kinase inhibitor 2B): ExTRI2; PMID 28539603
- MDM2 (MDM2 proto-oncogene): ExTRI2 (0 up, 2 down); PMID 15314174, 31144295
- MYC (MYC proto-oncogene, bHLH transcription factor): ExTRI2; PMID 28539603

Targets with no sign in the literature, given a positive sign by the database's default rules (2):
- SLC2A4 (solute carrier family 2 member 4): ExTRI2; PMID 26407946
- IGF2 (insulin like growth factor 2): ExTRI2; PMID 30154247
